Pathway figure: Novel Roles of cAMP Receptor Protein (CRP) in Regulation of Transport and Metabolism of Carbon Sources
Paper: Novel Roles of cAMP Receptor Protein (CRP) in Regulation of Transport and Metabolism of Carbon Sources. Tomohiro Shimada, et al. PLoS One. 2011;6(6):e20081. PMC3105977, F5
Candidate Homo sapiens genes, from OCR of the figure and alias matching: HPR, MAP4K3, PRKG1, DLAT, ENO4, PDHX, ENO2, FBP1, PTS, PDHB, DLD, PDHA2, ENO1, ENO3, PDHA1, TCF3

Caption: Upper panel: The genes under the control of CRP are indicated under either purple background (the genes for sugar transport systems) or blue background (the genes for metabolic enzymes). CRP regulates the majority of genes for three pathways of sugar transport (MFS, PTS and ABC). The number in boxes represent in the order from left to right: The number of CRP target genes listed in Regulon DB (white); the number of genes identified to be regulated by CRP in this study (green); the number of genes predicted to be under the control of CRP in this study (yellow); the total number of genes under the control of CRP (orange). The numbers shown in parenthesis represent total number of genes constituting the respective transport systems, including those not regulated by CRP. Lower panel: Most of the genes for the enzymes involved in glycolysis are controlled by Cra while only three genes, fbaA, gapA and pgk, had been identified as the regulation targets of CRP (shown in while under blue background). In this study, we identified a number of novel targets of CRP (shown in green under blue background). Furthermore a number of the genes involved in the metabolism downstream of glycolysis including PDH pathway and aerobic respiration were found to be the targets of CRP regulation. The number of target 0.5 represents such a particular case as fbaB<CRP>yegT (see ), in which one (fbaB) of the divergent promoters is known under the control of CRP but possible regulation of the opposite promoter (yegT) by CRP can not be ruled out.
